Protein lipoylation via endogenous pathway in Chlorobium phaeovibrioides (strain DSM 265 / 1930) (Prosthecochloris vibrioformis (strain DSM 265))

Class: Protein modification

Sub-pathway: protein N(6)-(lipoyl)lysine from octanoyl-[acyl-carrier-protein]
Step 2 of 2: Lipoyl synthase, gene lipA (Cvib_0857), UniProt A4SEG3, EC 2.8.1.8
  [[Fe-S] cluster scaffold protein carrying a second [4Fe-4S](2+) cluster] + N(6)-octanoyl-L-lysyl-[protein] + 2 oxidized [2Fe-2S]-[ferredoxin] + 2 S-adenosyl-L-methionine + 4 H(+) = [[Fe-S] cluster scaffold protein] + N(6)-[(R)-dihydrolipoyl]-L-lysyl-[protein] + 4 Fe(3+) + 2 hydrogen sulfide + 2 5'-deoxyadenosine + 2 L-methionine + 2 reduced [2Fe-2S]-[ferredoxin] [RHEA:16585]
  Cofactors: [4Fe-4S] cluster
  Location: Cytoplasm
  Function: Catalyzes the radical-mediated insertion of two sulfur atoms into the C-6 and C-8 positions of the octanoyl moiety bound to the lipoyl domains of lipoate-dependent enzymes, thereby converting the octanoylated domains into lipoylated derivatives.
  Evidence for the pathway: by sequence model
